# Intermediate
Organism: Homo sapiens
Source: UniProt tissue, tissue

Members (11):
1. ABCB10, ADGRE2, CILP2, ITGA11, LRPPRC, OLR1, RPA4, SERPINB1, TIMM17B, VPS45, ZNF236